Curated chemical-gene interactions, Comparative Toxicogenomics Database
Organism: Homo sapiens

Interactions in context:
- [CYB5A protein co-treated with Heme] promotes the reaction [[CYP3A4 protein co-treated with POR protein co-treated with NADP] results in increased chemical synthesis of the compound] (PMID 22390216)
- CYP2C19 protein results in increased chemical synthesis of the compound (PMID 22917556)
- CYP2C9 protein mutant form results in increased chemical synthesis of the compound (PMID 22917556)
- CYP2D6 protein mutant form results in increased chemical synthesis of the compound (PMID 22917556)
- CYP2E1 protein results in increased chemical synthesis of the compound (PMID 22917556)
- [[CYP3A4 protein co-treated with NADP] results in increased oxidation of ellipticine] which results in increased chemical synthesis of the compound (PMID 30914192)
- [CYP3A4 protein co-treated with POR protein co-treated with NADP] results in increased chemical synthesis of the compound (PMID 22390216)
- CYP3A4 protein results in increased chemical synthesis of the compound (PMID 22917556)
- Protons inhibits the reaction [[[CYP3A4 protein co-treated with NADP] results in increased oxidation of ellipticine] which results in increased chemical synthesis of the compound] (PMID 30914192)
- TP53 protein results in decreased chemical synthesis of the compound (PMID 29471073)

Effects on cell and tissue processes:
- [ellipticine results in increased DNA modification] promotes the reaction [the compound binds to Deoxyguanosine], in Neural Stem Cells, Cell Line, Tumor (PMID 30914192)
- FTL protein inhibits the reaction [[ellipticine results in increased DNA modification] promotes the reaction [the compound binds to Deoxyguanosine]], in Neural Stem Cells, Cell Line, Tumor (PMID 30914192)

Compound: 12-hydroxyellipticine (MeSH C517214)
